Pathway figure: Antifibrotic activity of EchA in SSc model
Paper: Immunomodulatory Compounds from the Sea: From the Origins to a Modern Marine Pharmacopoeia. Edoardo Andrea Cutolo, et al. Mar Drugs. 2024 Jul;22(7). PMC11278107, F3
Possible Homo sapiens genes, matched automatically to the figure's text: CCL18, SMAD3, CD68, CD163, NOS2, TLR2

Caption: Antifibrotic activity of EchA in SSc model. EchA reduces skin cell infiltration (M1 and M2 macrophages) and myofibroblast activation, ameliorating skin thickness. Cytokines (IL), cluster of differentiation (CD), reactive oxygen species (ROS), protein-coupled receptor signaling pathway (CCL), transforming growth factor (TGF-β), platelet-derived growth factor receptors (PDGF-Rs), fibroblast growth factor receptor (FGFRs), and Echinochrome A (EchA). Figure created with Biorender (accessed on 12 June 2024), based on [279]
